MNXR165717: NADPH--cytochrome-c2 reductase

Reaction: 2 Fe(III)-[cytochrome c2] + NADPH = 2 Fe(II)-[cytochrome c2] + NADP(+)
Not balanced or not checked.
Compounds:
- Fe(III)-[cytochrome c2] (MNXM1090119; rheaG:10429)
- NADPH (MNXM738702; chebi:57783), C21H26N7O17P3, charge -4, SMILES NC(=O)C1=CN([C@@H]2O[C@H](COP(=O)([O-])OP(=O)([O-])OC[C@H]3O[C@@H](N4C=NC5=C4N=CN=C5N)[C@H](OP(=O)([O-])[O-])[C@@H]3O)[C@@H](O)[C@H]2O)C=CC1
- Fe(II)-[cytochrome c2] (MNXM1090120; rheaG:10430)
- NADP(+) (MNXM5; chebi:58349), C21H25N7O17P3, charge -3, SMILES NC(=O)C1=CC=C[N+]([C@@H]2O[C@H](COP(=O)([O-])OP(=O)([O-])OC[C@H]3O[C@@H](N4C=NC5=C4N=CN=C5N)[C@H](OP(=O)([O-])[O-])[C@@H]3O)[C@@H](O)[C@H]2O)=C1
EC numbers: 1.6.2.5 (NADPH--cytochrome-c2 reductase)

The same reaction in each source database:
- Rhea 15237: 2 Fe(III)-[cytochrome c2] + NADPH = 2 Fe(II)-[cytochrome c2] + NADP(+) + H(+)
